Organism: Homo sapiens
Source: CORUM
Cell line: HEK 293T cells
Purification: coimmunoprecipitation
Reference: PMID 22450048

Subunits (2):
- BACE1 (beta-secretase 1): Beta-secretase 1
- CHRM1 (cholinergic receptor muscarinic 1): Muscarinic acetylcholine receptor M1

Complex: BACE1-CHRM1 complex
The M1 muscarinic acetylcholine receptor (M1 mAChR; CHRM1) mediates the proteosome-dependent degradation of BACE1 (PMID: 22450048).
Synonyms: BACE1-M1 mAChR complex
Functions: G protein-coupled receptor signaling pathway; G protein-coupled acetylcholine receptor signaling pathway; proteasomal protein catabolic process
